asnovolin I (cpd39355) in ModelSEED biochemistry

formula C25H33O6, charge -1; SMILES CC1=C2O[C@@]3(C[C@]2(C)C(C)=C(C(=O)[O-])C1=O)[C@@H](C)CC[C@H]1C(C)(C)OC(=O)CC[C@@]13C; InChIKey CQIYAXMUJHIADR-CQOOHDILSA-M

Synonyms: (2S,3aR,5a'S,7'S,9a'R)-1',1',3a,4,5a',7,7'-heptamethyl-3',6-dioxo-3',3a,4',5',5a',6,7',8',9',9a'-decahydro-1'H,3H-spiro[[1]benzofuran-2,6'-[2]benzoxepine]-5-carboxylate; asnovolin I anion

ChEBI 167684

Formed in:
- O2 + 2 H+ + Donor-H2 + chermesin D <=> H2O + Sulfur-Acceptors + asnovolin I (rxn56227)
Consumed in:
- S-Adenosyl-L-methionine + asnovolin I <=> S-Adenosyl-homocysteine + asnovolin K (rxn56230)